SRC-mediated molecular pathways formally assessed in malignant mesothelioma (MM)
Targeting SRC Family Kinases in Mesothelioma: Time to Upgrade. Paola Indovina, et al. Cancers (Basel). 2020 Jul;12(7):1866. PMC7408838, F2

SRC-mediated molecular pathways formally assessed in malignant mesothelioma (MM). Receptor tyrosine kinases (RTKs) are frequently overexpressed and hyperactivated in MM and cooperatively interact with SRC to signal to downstream effectors, such as the mitogen-activated protein kinase (MAPK) and AKT pathways, which promote cell proliferation and survival. Moreover, SRC and AKT cooperate to inactivate the nuclear tumor suppressor activity of p27: SRC accelerates p27 proteasome-mediated proteolysis (dotted X across p27), whereas AKT inhibits p27 through various mechanisms (mentioned in the main text), including the delay in its nuclear import (black X across the arrow). SRC also induces the expression of the CCND1 gene encoding cyclin D1, via activation of the signal transducer and activator of transcription 3 (STAT3). Cyclin D1-cyclin dependent kinase (CDK) 4/6 complex, which is a crucial component of the cell cycle machinery, can sequester p27, thus further contributing to the inhibition of its tumor-suppressive action. Different studies also implicated SRC in molecular pathways controlling MM cell communication, migration, and invasion. In particular, a crucial interacting partner of SRC is the focal adhesion kinase (FAK), a signaling component of focal adhesions, which are dynamic structures forming at the sites where integrins link the cytoskeleton to extracellular matrix (ECM) proteins. The mutually activated FAK-SRC complex promotes cell movement and invasion by affecting multiple downstream pathways. Merlin, which is a tumor suppressor protein frequently lost in MM (red X across merlin) and involved in the maturation of adherens junctions (cell-cell adhesion structures composed of cadherin and catenin proteins), negatively regulates the FAK-SRC signaling. Thus, merlin loss could be an important step in the development of the invasive properties of MM cells since it leads to the de-repression of the FAK-SRC pathway (black X across the inhibitory connector). SRC is also involved in mediating MM cell migration and invasion induced by high cell surface levels of the transmembrane glycoprotein CD26. In particular, CD26 induces the nuclear translocation of the transcription factor TWIST1 via SRC activation; this results in enhanced expression and secretion of periostin, a matricellular protein involved in the promotion of cell migration and invasion. SRC is also implicated in controlling the gap junction (GJ) intercellular communication, which occurs through the pore-forming proteins connexins (CXs) and is markedly reduced in MM cells. In particular, CX43, the most widely expressed GJ protein, is a direct substrate of SRC.

Automatic matches of the figure's words to Homo sapiens gene names (unchecked): SRC, CDK6, CDK4, CCND1, STAT3, POSTN, CDH1
